# B4GALNT1
Organism: Homo sapiens

Complexes listed under this subunit:
- B4GALNT1 x2 [PDB; PDB:9h6j, PDB:9h6k, PDB:9h6l]